# O1a-O2b:*-P1b:C2b-C2b
KEGG reaction class RC02074 (atom-type changes at the reaction centre, the different atoms and the matched atoms)

[Substrate-product pairs]
  1,2-Dihydroxy-5-(methylthio)pent-1-en-3-one / 2-Hydroxy-3-keto-5-methylthiopentenyl-1-phosphate

[Reactions]
  2-Hydroxy-3-keto-5-methylthiopentenyl-1-phosphate + H2O <=> 1,2-Dihydroxy-5-(methylthio)pent-1-en-3-one + Orthophosphate (R07394)
